FSH2 (SGD:S000004835)
Organism: Saccharomyces cerevisiae S288C
Type: Gene Ontology causal activity model

Annotated activities:
- FSH2 has no recorded biological process [no data found: GO_REF:0000015]
- FSH2 has no recorded molecular function [no data found: GO_REF:0000015]
Other statements:
- FSH2 (located in cytoplasm) [high throughput direct assay: PMID 14562095]